S100A1 (Homo sapiens): relations recorded in Comparative Toxicogenomics Database
This database curates links between chemicals and genes. Its gene-to-gene pairs are inferred by rule, often only because both genes are linked to the same chemical, so the cited papers may not show a direct effect.

S100A1 controls expression of CDH1; CDH2; VIM.
S100A1 has its expression controlled by HIF1A [PMID 24244340].
S100A1 is affected by 17beta-estradiol [PMID 23019147]; 9-cis-retinoic acid [PMID 15982314]; CGP 52608 [PMID 28238834]; Licochalcone B [PMID 33647349]; PhIP [PMID 20816883]; all-trans-4-oxoretinoic acid [PMID 15982314]; all-trans-retinoic acid [PMID 15982314]; aristolochic acid A [PMID 33212167]; bisphenol A [PMID 20170705, 25181051, 30903817]; cisplatin [PMID 21151649, 27392435]; cobalt dichloride [PMID 24244340]; copper(II) sulfate [PMID 19549813]; cyclosporin A [PMID 25562108]; dioxygen [PMID 24244340]; doxorubicin [PMID 29803840]; gold molecular entity [PMID 34973136]; hydrogen peroxide [PMID 21179406]; isotretinoin [PMID 15982314]; jaspamide [PMID 20388789]; malathion [PMID 37047231]; nickel atom [PMID 25583101]; quercetin [PMID 21632981]; silicon dioxide [PMID 25895662]; sodium dodecyl sulfate [PMID 25240866]; sunitinib [PMID 31533062].
S100A1 is in a complex with RORA.